Organisms with evidence: Metallosphaera sedula, Cereibacter sphaeroides, Haloarcula marismortui, Chloroflexus aurantiacus, Homo sapiens, Rattus norvegicus, Acidianus brierleyi, Propionibacterium freudenreichii subsp. shermanii, Escherichia coli str. K-12 substr. MG1655
Source: MetaCyc

Steps:
1. ATP + propanoyl-CoA + hydrogencarbonate <=> H+ + (S)-methylmalonyl-CoA + phosphate + ADP (EC 6.4.1.3)
   enzyme: propionyl CoA carboxylase [Metallosphaera sedula], encoded by Msed_1375 (A4YGI1) + Msed_0148 (A4YD23) + Msed_0147 (A4YD22); cofactors: biotin; inhibited by coenzyme A, succinyl-CoA, malonyl-CoA
   enzyme: propionyl-CoA carboxylase [Cereibacter sphaeroides], encoded by pccA (Q3J4D9) + pccB (RHOS4_07730)
   enzyme: propionyl-CoA carboxylase [Haloarcula marismortui], encoded by pccB (Q5UWC0)
   enzyme: propionyl-CoA carboxylase [Chloroflexus aurantiacus], encoded by Caur_3435 (A9WKJ2) + Caur_2034 (A9WEI4)
   enzyme: propionyl-CoA carboxylase [Homo sapiens], encoded by PCCA (P05165); located in mitochondrion
   enzyme: propionyl-CoA carboxylase [Rattus norvegicus], encoded by Pcca (P14882) + Pccb (P07633); cofactors: biotin
   enzyme: propionyl-CoA carboxylase, gene not recorded; inhibited by K+, Na+
   enzyme: propionyl CoA carboxylase [Acidianus brierleyi], encoded by accB (Q877I4) + accC (Q877I5) + pccB (Q877I3); cofactors: biotin
   enzyme: propionyl-CoA carboxylase [Homo sapiens], encoded by PCCB (Q96CX0); located in cytoplasm, mitochondrion
2. (S)-methylmalonyl-CoA <=> (R)-methylmalonyl-CoA (EC 5.1.99.1)
   enzyme: methylmalonyl-CoA epimerase [Chloroflexus aurantiacus], encoded by mcee (A9WGS0)
   enzyme: DL-methylmalonyl-CoA racemase, gene not recorded (protein methylmalonyl-CoA racemase subunit); activated by Co2+, Fe2+, succinyl-CoA (allosteric), Mn2+; inhibited by EDTA, acetyl-CoA, coenzyme A, Cd2+, Cu2+, glutaryl-CoA, malonyl-CoA, Zn2+, octanoyl-CoA, propanoyl-CoA, butanoyl-CoA
   enzyme: methylmalonyl-CoA epimerase [Cereibacter sphaeroides], encoded by epi (B8XVS7); cofactors: Co2+
   enzyme: methylmalonyl-CoA epimerase [Homo sapiens], encoded by MCEE (Q96PE7)
   enzyme: methylmalonyl CoA epimerase [Propionibacterium freudenreichii], encoded by GI:18042134 (Q8VQN0); cofactors: Co2+
   enzyme: methylmalonyl-CoA epimerase [Metallosphaera sedula], encoded by Msed_0639 (A4YEG2); cofactors: Mg2+, Ni2+, Co2+
   enzyme: methylmalonyl-CoA epimerase, gene not recorded
3. (R)-methylmalonyl-CoA <=> succinyl-CoA (EC 5.4.99.2)
   enzyme: methylmalonyl-CoA mutase [Propionibacterium freudenreichii], encoded by mutA (P11652) + mutB (P11653); cofactors: adenosylcobalamin
   enzyme: methylmalonyl-CoA mutase [Chloroflexus aurantiacus], encoded by Caur_2509 (A9WI24) + Caur_2508 (A9WI23)
   enzyme: methylmalonyl-CoA mutase [Metallosphaera sedula], encoded by Msed_0638 (A4YEG1) + Msed_2055 (A4YIE3); cofactors: adenosylcobalamin
   enzyme: methylmalonyl-CoA mutase [Homo sapiens], encoded by MUT (P22033); cofactors: adenosylcobalamin; located in mitochondrion
   enzyme: methylmalonyl-CoA mutase [Cereibacter sphaeroides], encoded by mcmA (RHOS4_07790)
   enzyme: methylmalonyl-CoA mutase, gene not recorded (protein methylmalonyl-CoA mutase subunit); cofactors: adenosylcobalamin
   enzyme: methylmalonyl-CoA mutase, gene not recorded
   enzyme: methylmalonyl-CoA mutase [Escherichia coli], encoded by scpA (b2917); cofactors: adenosylcobalamin; inhibited by Mn2+, Zn2+; located in cytosol

Genes (27): Msed_1375, Msed_0148, Msed_0147, pccA, pccB, Caur_3435, Caur_2034, PCCA, Pcca, Pccb, accB, accC, PCCB, mcee, epi, MCEE, GI:18042134, Msed_0639, mutA, mutB, Caur_2509, Caur_2508, Msed_0638, Msed_2055, MUT, mcmA, scpA

Pathway name: propanoyl CoA degradation I

Identifier: PROPIONMET-PWY
Synonyms: propionyl CoA degradation I; methylmalonyl pathway
Pathway class: Propanoate Degradation
Part of: 2-oxobutanoate degradation I; superpathway of L-methionine salvage and degradation; superpathway of the 3-hydroxypropanoate cycle; anaerobic energy metabolism (invertebrates, mitochondrial)
Linked pathways: propanoyl-CoA -> fatty acid beta-oxidation I (generic); succinyl-CoA -> TCA cycle I (prokaryotic)
Expected taxonomic range: Eukaryota; Opisthokonta; Bacteria; Archaea
